protein N-glycosylation (Haloferax volcanii) (MetaCyc pathway; reactions matched in BKMS-react)

1. methyl-O-4-beta-D-glucuronosyl-(1rarr4)-alpha-D-galacturonosyl-(1rarr4)-beta-D-glucuronosyl-(1rarr4)-alpha-D-glucosyl-(C55 omega-saturated dolichyl phosphate) + [protein]-L-asparagine = omega-saturated C55 dolichol phosphate + [H. volcanii protein]-L-asparagine-[tetrasaccharide] + H+
   enzyme: dolichyl-phosphooligosaccharide-protein glycotransferase (EC 2.4.99.21)
   note: natural substrates, polymer, protein
   ids: MetaCyc RXN-16595
2. S-adenosyl-L-methionine + beta-D-glucuronosyl-(1rarr4)-alpha-D-galacturonosyl-(1rarr4)-beta-D-glucuronosyl-(1rarr4)-alpha-D-glucosyl-(C55 omega-saturated dolichyl phosphate) = S-adenosyl-L-homocysteine + methyl-O-4-beta-D-glucuronosyl-(1rarr4)-alpha-D-galacturonosyl-(1rarr4)-beta-D-glucuronosyl-(1rarr4)-alpha-D-glucosyl-(C55 omega-saturated dolichyl phosphate) + H+
   enzyme:  (EC 2.1.1)
   note: natural substrates, polymer
   ids: MetaCyc RXN-16596
3. UDP-alpha-D-glucuronate + alpha-D-galacturonosyl-(1rarr4)-beta-D-glucuronosyl-(1rarr4)-alpha-D-glucosyl-(C55 omega-saturated dolichyl phosphate) = beta-D-glucuronosyl-(1rarr4)-alpha-D-galacturonosyl-(1rarr4)-beta-D-glucuronosyl-(1rarr4)-alpha-D-glucosyl-(C55 omega-saturated dolichyl phosphate) + UDP + H+
   enzyme:  (EC 2.4.1)
   note: natural substrates, polymer
   ids: MetaCyc RXN-16597
4. UDP-alpha-D-glucuronate + beta-D-glucuronosyl-(1rarr4)-alpha-D-glucosyl-(C55 omega-saturated dolichyl phosphate) = UDP + beta-D-glucuronosyl-(1rarr4)-beta-D-glucuronosyl-(1rarr4)-alpha-D-glucosyl-(C55 omega-saturated dolichyl phosphate) + H+
   enzyme:  (EC 2.4.1)
   note: natural substrates, polymer
   ids: MetaCyc RXN-16598
5. UDP-alpha-D-glucuronate + alpha-D-glucosyl-(C55 omega-saturated dolichyl phosphate) = UDP + beta-D-glucuronosyl-(1rarr4)-alpha-D-glucosyl-(C55 omega-saturated dolichyl phosphate) + H+
   enzyme: glucosyl-dolichyl phosphate glucuronosyltransferase (EC 2.4.1.356)
   note: natural substrates, polymer
   ids: MetaCyc RXN-16599
6. UDP-alpha-D-glucose + omega-saturated C55 dolichol phosphate = UDP + alpha-D-glucosyl-(C55 omega-saturated dolichyl phosphate)
   enzyme:  (EC 2.4.1)
   note: natural substrates, polymer
   ids: MetaCyc RXN-16600
7. omega-saturated C55 dolichol phosphate + GDP-alpha-D-mannose = beta-D-mannosyl-(C55 omega-saturated dolichyl phosphate) + GDP
   enzyme: dolichyl-phosphate beta-D-mannosyltransferase (EC 2.4.1.83) [Homo sapiens DPM1; Mus musculus Dpm1; Saccharomyces cerevisiae S288C DPM1; Arabidopsis thaliana DPMS1]
   note: natural substrates, polymer
   ids: MetaCyc RXN-16602
8. [H. volcanii protein]-L-asparagine-[tetrasaccharide] + beta-D-mannosyl-(C55 omega-saturated dolichyl phosphate) = [H. volcanii protein]-L-asparagine-[pentasaccharide] + omega-saturated C55 dolichol phosphate + H+
   enzyme:  (EC 2.4.1)
   note: natural substrates, polymer, protein
   ids: MetaCyc RXN-16601
9. methyl-O-4-beta-D-glucuronosyl-(1rarr4)-alpha-D-galacturonosyl-(1rarr4)-beta-D-glucuronosyl-(1rarr4)-alpha-D-glucosyl-(C55 omega-saturated dolichyl phosphate) = methyl-O-4-beta-D-glucuronosyl-(1rarr4)-alpha-D-galacturonosyl-(1rarr4)-beta-D-glucuronosyl-(1rarr4)-alpha-D-glucosyl-(C55 omega-saturated dolichyl phosphate)
   enzyme: no enzyme assigned
   note: natural substrates, polymer
   ids: MetaCyc TRANS-RXN-274
10. beta-D-glucuronosyl-(1rarr4)-beta-D-glucuronosyl-(1rarr4)-alpha-D-glucosyl-(C55 omega-saturated dolichyl phosphate) = alpha-D-galacturonosyl-(1rarr4)-beta-D-glucuronosyl-(1rarr4)-alpha-D-glucosyl-(C55 omega-saturated dolichyl phosphate)
   enzyme:  (EC 5.1.3)
   note: natural substrates, polymer
   ids: MetaCyc RXN-19208
11. beta-D-mannosyl-(C55 omega-saturated dolichyl phosphate) = beta-D-mannosyl-(C55 omega-saturated dolichyl phosphate)
   enzyme: no enzyme assigned
   note: natural substrates, polymer
   ids: MetaCyc TRANS-RXN-275
Gene names in square brackets are Swiss-Prot proteins with that EC number.